Pathway: 7-cyano-7-deazaguanine biosynthesis
Organism: Neisseria gonorrhoeae (strain ATCC 700825 / FA 1090)

Class: Purine metabolism

Member: 7-cyano-7-deazaguanine synthase, gene queC (NGO_0129), UniProt Q5FA99, EC 6.3.4.20
  7-carboxy-7-carbaguanine + NH4(+) + 2 ATP => 7-cyano-7-carbaguanine + 2 AMP + 2 diphosphate + 2 H(+) [RHEA:27982]
  7-carboxy-7-carbaguanine + ATP + H(+) => 7-carboxyadenylyl-7-carbaguanine + diphosphate [RHEA:85175]
  7-carboxyadenylyl-7-carbaguanine + NH4(+) => 7-amido-7-carbaguanine + AMP + 2 H(+) [RHEA:85179]
  7-amido-7-carbaguanine + ATP => 7-iminomethyladenylyl-7-carbaguanine + diphosphate [RHEA:85183]
  7-iminomethyladenylyl-7-carbaguanine => 7-cyano-7-carbaguanine + AMP + H(+) [RHEA:85187]
  Cofactors: Zn(2+)
  Evidence for the pathway: by sequence model
